BAIAP2L1 (Homo sapiens): relations recorded in PhosphoSitePlus

BAIAP2L1 has its phosphorylation controlled by CHEK2 [PMID 18669648, 19276368, 19351860, 20068230, 20068231, 21712546 and 13 more]; SRC [PMID 18180459, 18707149, 19534553, 20007894, 20736484, 21253578 and 3 more].